Curated chemical-gene interactions, Comparative Toxicogenomics Database
Organism: Sus scrofa

The compound results in increased expression of protein:
- SELE, SELP, VCAM1 (PMID 16797888)
- EDN1 (PMID 17105827)

The compound results in increased phosphorylation of protein:
- MAPK1, MAPK3, MAPK9 (PMID 11325585)
- PRKCD (PMID 15089098)

The compound results in decreased expression of:
- PPARA (PMID 20568414)

The compound results in decreased expression of protein:
- PPARA (PMID 17105827)

The compound results in decreased phosphorylation of protein:
- PRKCB (PMID 15089098)

Interactions in context:
- [the compound co-treated with Ionomycin] results in increased secretion of CXCL8 protein (PMID 15912099)
- Clofibrate inhibits the reaction [the compound results in increased expression of EDN1 protein] (PMID 17105827)
- calphostin C promotes the reaction [the compound results in decreased expression of PPARA] (PMID 20568414)
- the compound inhibits the reaction [Clofibrate results in increased expression of PPARA] (PMID 20568414)

Effects on cell and tissue processes:
- the compound affects positive regulation of ERK1 and ERK2 cascade, in Aorta, Myocytes, Smooth Muscle, Cells, Cultured (PMID 11325585)
- the compound affects positive regulation of JNK cascade, in Aorta, Myocytes, Smooth Muscle, Cells, Cultured (PMID 11325585)
- the compound affects positive regulation of p38MAPK cascade, in Aorta, Myocytes, Smooth Muscle, Cells, Cultured (PMID 11325585)

Compound: Tetradecanoylphorbol Acetate (MeSH D013755)
